A drug

Efficacy
- Antihyperlipidemic, Bile acid sequestrant

Targets
- Bile acid

Class
- Hypolipidemic agent
- DG01946  Hypolipidemic agent
- DG01945  Bile acid sequestrant

The drug described above: Colestipol (INN)
KEGG drug D07771

Classification
- Anatomical Therapeutic Chemical (ATC) classification > C CARDIOVASCULAR SYSTEM > C10 LIPID MODIFYING AGENTS > C10A LIPID MODIFYING AGENTS, PLAIN > C10AC Bile acid sequestrants > C10AC02 Colestipol
- Drug groups > Hypolipidemic agent > DG01946  Hypolipidemic agent > DG01945  Bile acid sequestrant > DG00359  Colestipol

Comment
- See C06925
- ATC code: C10AC02
- Chemical structure group: DG00359
- Product (DG00359): D02113<US>

Cross-references
- CAS: 50925-79-6
- PubChem: 96024469
